MNXR134137: alcohol dehydrogenase

Reaction: NADH + 20-CHO-Leukotriene B4 = 20-hydroxy-leukotriene B4 + NAD(+)
Not balanced or not checked.
Compounds:
- NADH (MNXM10; chebi:57945), C21H27N7O14P2, charge -2, SMILES NC(=O)C1=CN([C@@H]2O[C@H](COP(=O)([O-])OP(=O)([O-])OC[C@H]3O[C@@H](N4C=NC5=C4N=CN=C5N)[C@H](O)[C@@H]3O)[C@@H](O)[C@H]2O)C=CC1
- 20-CHO-Leukotriene B4 (MNXM163158; sabiorkM:24701)
- 20-hydroxy-leukotriene B4 (MNXM727151; chebi:57460), C20H31O5, charge -1, SMILES O=C([O-])CCC[C@H](O)/C=C\C=C\C=C\[C@H](O)C/C=C\CCCCCO
- NAD(+) (MNXM8; chebi:57540), C21H26N7O14P2, charge -1, SMILES NC(=O)C1=CC=C[N+]([C@@H]2O[C@H](COP(=O)([O-])OP(=O)([O-])OC[C@H]3O[C@@H](N4C=NC5=C4N=CN=C5N)[C@H](O)[C@@H]3O)[C@@H](O)[C@H]2O)=C1
EC numbers: 1.1.1.1 (alcohol dehydrogenase)

The same reaction in each source database:
- SABIO-RK 9949: NADH + H+ + 20-CHO-Leukotriene B4 = NAD+ + 20-OH-Leukotriene B4
